D-alanine degradation in Acinetobacter baumannii (strain ATCC 17978 / DSM 105126 / CIP 53.77 / LMG 1025 / NCDC KC755 / 5377)

Class: Amino-acid degradation

Sub-pathway: NH(3) and pyruvate from D-alanine
Step 1 of 1: D-amino acid dehydrogenase, gene dadA (A1S_0095), UniProt A3M0Z0, EC 1.4.99.-
  a D-alpha-amino acid + A + H2O = a 2-oxocarboxylate + AH2 + NH4(+) [RHEA:18125]
  Cofactors: FAD
  Function: Oxidative deamination of D-amino acids.
